Organism: Mus musculus
Source: iPTMnet
Note: the organism is that of the substrates

Substrates (phosphorylation sites) (2):
- Hcls1 (hematopoietic cell specific Lyn substrate 1): Y388 (UniProt); Y405 (UniProt); PMID 19001085
- Bcr (BCR activator of RhoGEF and GTPase): Y247 (UniProt); PMID 17947660

Enzyme: FES
